Organism: Homo sapiens

Transport:
L-Amino acid: Cytosol => Extracellular Space; Sodium: Cytosol => Extracellular Space; transporter in Cell Membrane

Subunits:
Y+L amino acid transporter 2 (SLC7A6, UniProt Q92536). Involved in the sodium-independent uptake of dibasic amino acids and sodium-dependent uptake of some neutral amino acids. Requires co-expression with SLC3A2/4F2hc to mediate the uptake of arginine, leucine and glutamine. Also acts as an arginine/glutamine exchanger, following an antiport mechanism for amino acid transport, influencing arginine release in exchange for extracellular amino acids. Plays a role in nitric oxide synthesis in human umbilical vein endothelial cells (HUVECs) via transport of L-arginine. Involved in the transport of L-arginine in monocytes. Reduces uptake of ornithine in retinal pigment epithelial (RPE) cells
4F2 cell-surface antigen heavy chain (SLC3A2, UniProt P08195). Required for the function of light chain amino-acid transporters. Involved in sodium-independent, high-affinity transport of large neutral amino acids such as phenylalanine, tyrosine, leucine, arginine and tryptophan. Involved in guiding and targeting of LAT1 and LAT2 to the plasma membrane. When associated with SLC7A6 or SLC7A7 acts as an arginine/glutamine exchanger, following an antiport mechanism for amino acid transport, influencing arginine release in exchange for extracellular amino acids. Plays a role in nitric oxide synthesis in human umbilical vein endothelial cells (HUVECs) via transport of L-arginine. Required for normal and neoplastic cell growth. When associated with SLC7A5/LAT1, is also involved in the transport of L-DOPA across the blood-brain barrier, and that of thyroid hormones triiodothyronine (T3) and thyroxine (T4) across the cell membrane in tissues such as placenta. Involved in the uptake of methylmercury (MeHg) when administered as the L-cysteine or D,L-homocysteine complexes, and hence plays a role in metal ion homeostasis and toxicity. When associated with SLC7A5 or SLC7A8, involved in the cellular activity of small molecular weight nitrosothiols, via the stereoselective transport of L- nitrosocysteine (L-CNSO) across the transmembrane. Together with ICAM1, regulates the transport activity LAT2 in polarized intestinal cells, by generating and delivering intracellular signals. When associated with SLC7A5, plays an important role in transporting L-leucine from the circulating blood to the retina across the inner blood-retinal barrier

Enzyme or complex: SLC3A2/4F2hc Y+L amino acid transporter 2